Organism: Chlamydia caviae (strain ATCC VR-813 / DSM 19441 / 03DC25 / GPIC) (Chlamydophila caviae)

Sub-pathway: L-seryl-tRNA(Sec) from L-serine and tRNA(Sec)
Step 1 of 1: Serine--tRNA ligase, gene serS (CCA_00897), UniProt Q821P2, EC 6.1.1.11
  tRNA(Ser) + L-serine + ATP = L-seryl-tRNA(Ser) + AMP + diphosphate + H(+) [RHEA:12292]
  tRNA(Sec) + L-serine + ATP = L-seryl-tRNA(Sec) + AMP + diphosphate + H(+) [RHEA:42580]
  Location: Cytoplasm
  Evidence for the pathway: by sequence model

Pathway: selenocysteinyl-tRNA(Sec) biosynthesis (aminoacyl-trna biosynthesis) in Chlamydia caviae (strain ATCC VR-813 / DSM 19441 / 03DC25 / GPIC) (Chlamydophila caviae).
